4-hydroxybutyric acid
Canis lupus familiaris, Comparative Toxicogenomics Database, MeSH C111420

Effects on cell and tissue processes:
- [NCS 382 results in decreased import across plasma membrane] which results in decreased uptake of 4-hydroxybutyric acid, in Madin Darby Canine Kidney Cells (PMID 29031482)
